Regulog: VF_1255 - Vibrionales
Species: Vibrionales
Database: RegPrecise 3
Biological process: Sugar utilization
Regulator family: LacI
Regulator type: Transcription factor
Regulation mode: repressor
Genomes: Vibrio vulnificus CMCP6 (2 genes); Photobacterium profundum SS9 (2 genes); Vibrio fischeri ES114 (2 genes); Vibrio salmonicida LFI1238 (2 genes); Vibrio shilonii AK1 (2 genes)
Most common sites: CCCATGTAAGCGCTTACATGAA, CTCATGTAACCGCTTACATGAA, TTCATGTAAGCGCTTACATGAG, CCCATGTAAGCGCTTACATGAG, CTCATGTAAGCGCTTACATGAA

Regulated gene orthologs, most conserved first:
- nhaX (Predicted sugar transporter, Na+/H+ antiporter family): 5 of 5 genomes (VV21061, PBPRA2147, VF_1254, VSAL_I1609, VSAK1_02689)
- malY (beta-cystathionase; Maltose regulon modulator): 5 of 5 genomes (VV21062, PBPRA2148, VF_1253, VSAL_I1610, VSAK1_02694)
